Organism: Homo sapiens

Steps (the source gives no order):

Step 1. Caspase-mediated cleavage of Desmoglein 2
DSG2 → DSG2(?-1118)
Location: plasma membrane
Enzyme or catalyst: Caspase-3 [cytosol], cysteine-type endopeptidase activity (EC 3.4.22.-)
In apoptotic cells, intercellular contacts are disrupted through the activity of caspases. Apoptotic cleavage of Dsg2,the most widespread desmosomal cadherin, is mediated by caspase 3 in epithelial cells (Cirillo et al., 2008).
Where:
  Caspase-3 = complex of 2 Caspase-3 heterodimer
  Caspase-3 heterodimer = complex of CASP3(29-175), CASP3(176-277)
Evidence (PubMed): 17559062
Follows, from another pathway: Activation of caspase-3; Cleavage of Procaspase-3 by the apoptosome; Dissociation of Caspase-3 from DIABLO:XIAP:Caspase-3

Step 2. Caspase-mediated cleavage of Desmoglein 1
DSG1 [plasma membrane] → DSG1(889-1049) [cytosol] + DSG1(50-888) [plasma membrane]
Enzyme or catalyst: Caspase-3 [cytosol], cysteine-type endopeptidase activity (EC 3.4.22.-)
Caspase mediated cleavage of desmoglein 1 leads to decreased expression at the cell surface and re-localization of its C terminus diffusely throughout the cytoplasm. Cleavage is thought to contribute to the dismantling of desmosomes during keratinocyte apoptosis (Dusek et al., 2006).
Evidence (PubMed): 16286477
Follows, from another pathway: Activation of caspase-3; Cleavage of Procaspase-3 by the apoptosome; Dissociation of Caspase-3 from DIABLO:XIAP:Caspase-3

Step 3. Caspase-mediated cleavage of Z0-2
TJP2 → TJP2(?-?)
Location: plasma membrane
Enzyme or catalyst: Caspase-3 [cytosol], cysteine-type endopeptidase activity (EC 3.4.22.-)
Cleavage of the C-terminal cytoplasmic domain of occludin during apoptosis generates a fragment that can no longer associate with the cytoplasmic adapter proteins ZO-1, -2 and -3 and, as a consequence, with the actin cytoskeleton (Bojarski et al., 2003). Cleavage of ZO-1 and ZO-2 further disrupts tight junction structure and function. Notably, claudins, which are associated with ZO-1, ZO-2 and ZO-3, completely lose their linkage to the actin cytoskeleton and other ZO-1-, ZO-2-, ZO-3-interacting proteins (Bojarski et al., 2003). Inhibition of caspase-3 prevents cleavage of ZO-2, implicating caspase-3 as the responsible endopeptidase (Bojarski et al. 2004).
Evidence (PubMed): 15054114

Step 4. Caspase-mediated cleavage of plakophilin-1
PKP1 → PKP1(?-?)
Location: plasma membrane
Enzyme or catalyst: Caspase-3 [cytosol], cysteine-type endopeptidase activity (EC 3.4.22.-)
Desmosomes represent one of the anchoring junctions mediating strong cell-cell contacts.Desmosomal plaque proteins including the head domain of plakophilin provide interaction sites for cytokeratin filaments (see references in Weiske et al.,2001). Proteolytic fragmentation of these proteins prevents binding of intermediate filaments and in consequence results in remodeling of the intermediate filament cytoskeleton (Weiske et al., 2001).Cleaved Plakophilin-1 appears to be impaired in supporting the formation and maintenance of desmosomes during apoptosis (Weiske et al., 2001). Caspase-3 inhibition prevents cleavage of Plakophilin-1, implicating Caspase-3 as the responsible endopeptidase (Weiske et al. 2001).
Evidence (PubMed): 11500511

Step 5. Caspase-mediated cleavage of E-Cadherin
CDH1(155-882) → CDH1(751-882) + CDH1(155-750)
Location: plasma membrane
Enzyme or catalyst: Caspase-3 [cytosol], cysteine-type endopeptidase activity (EC 3.4.22.-)
The cleavage of E-cadherin at both the intracellular and extracellular domains likely contributes to the disruption of cadherin-mediated cell-cell contacts in apoptotic cells. Loss of cell contact is necessary for cell rounding and exit from the epithelium (Steinhusen et al., 2001).
Evidence (PubMed): 11076937
Follows, from another pathway: Activation of caspase-3; Cleavage of Procaspase-3 by the apoptosome; SMAC binds XIAP:Caspase-3

Step 6. Caspase mediated cleavage of beta-catenin
beta-catenin → CTNNB1(1-115) + CTNNB1(116-376)
Location: cytosol
Enzyme or catalyst: Caspase-3, cysteine-type endopeptidase activity (EC 3.4.22.-)
Apoptosis-induced cleavage of beta-catenin by caspase 3 results in reduced alpha catenin binding, relocalization to the cytoplasm and a reduction in cell-cell contact. In addition, the resulting proteolytic fragments have reduced transcription factor activity (Steinhusen et al., 2000 ).
Where:
  beta-catenin = any of CTNNB1
Evidence (PubMed): 10748026
Follows, from another pathway: Activation of caspase-3; Cleavage of Procaspase-3 by the apoptosome; Dissociation of Caspase-3 from DIABLO:XIAP:Caspase-3

Step 7. Caspase-mediated cleavage of Desmoglein 3
DSG3 [plasma membrane] → DSG3(50-781) [plasma membrane] + DSG3(782-999) [cytosol]
Enzyme or catalyst: Caspase-3 [cytosol], cysteine-type endopeptidase activity (EC 3.4.22.-)
In epithelial cells, desmosomes are anchoring junctions that mediate strong cell-cell contacts. Desmosomal proteins are proteolytically targeted during apoptosis (Weiske et al., 2001). Desmogleins are a major component of the desmosome are specifically cleaved after onset of apoptosis. Cleavage of desmosomal proteins results in the disruption of the structure of desmosomes and contributes to cell rounding and disassembly of the intermediate filament network (Weiske et al., 2001). The cytosolic fragment has implications for the autoimmune disease, Pemphigus vulgaris (Tong et al. 2006).
Evidence (PubMed): 11500511, 17254312
Follows, from another pathway: Activation of caspase-3; Cleavage of Procaspase-3 by the apoptosome; Dissociation of Caspase-3 from DIABLO:XIAP:Caspase-3

Step 8. Caspase-mediated cleavage of TJP1
TJP1 → TJP1 (?-?)
Location: plasma membrane
Enzyme or catalyst: Caspase-3 [cytosol], cysteine-type endopeptidase activity (EC 3.4.22.-)
Cleavage of the C-terminal cytoplasmic domain of occludin during apoptosis generates a fragment that can no longer associate with the cytoplasmic adapter proteins ZO-1, -2 and -3 and, as a consequence, with the actin cytoskeleton (Bojarski et al., 2003). Cleavage of ZO-1 and ZO-2 further disrupts tight junction structure and function. Notably, claudins, which are associated with ZO-1, ZO-2 and ZO-3, completely lose their linkage to the actin cytoskeleton and other ZO-1-, ZO-2-, ZO-3-interacting proteins (Bojarski et al., 2003). Caspase-3 was found to be responsible for TJP1 (ZO-1) cleavage in both dog and mouse cells (Chin et al. 2006, Zehendner et al. 2011).
Evidence (PubMed): 15054114, 17218970, 21364989

Step 9. Caspase-mediated cleavage of occludin
OCLN → OCLN(1-320) + OCLN(321-522)
Location: plasma membrane
Enzyme or catalyst: Caspase-3 [cytosol], cysteine-type endopeptidase activity (EC 3.4.22.-)
Following iinduction of apoptosis in epithelial cells, tight junction are disrupted. Tight junction proteins, including the the transmembrane protein occludin and the cytoplasmic adaptor proteins ZO-1 and ZO-2 are fragmented by caspase cleavage (Bojarski et al., 2004). Inhibition of caspase-3 prevents cleavage of occludin, implicating caspase-3 as the responsible endopeptidase (Bojarski et al. 2004).
Evidence (PubMed): 15054114

Step 10. Caspase-mediated cleavage of Desmoplakin
DSP → DSP(?-?)
Location: plasma membrane
Enzyme or catalyst: Caspase-3 [cytosol], cysteine-type endopeptidase activity (EC 3.4.22.-)
Cleavage of desmosomal proteins including desmoplakin contributes to cell rounding and disintegration of the intermediate filament system (Weiske et al., 2001). Caspase-3 inhibition prevents desmoplakin cleavage, implicating caspase-3 as the responsible endopeptidase (Weiske et al. 2001).
Evidence (PubMed): 11500511

Members (11): CASP3, CDH1, CTNNB1, DSG1, DSG2, DSG3, DSP, OCLN, PKP1, TJP1, TJP2

These steps make up the pathway: Apoptotic cleavage of cell adhesion proteins
Reactome R-HSA-351906

Part of: Apoptotic cleavage of cellular proteins

Apoptotic cells show dramatic rearrangements of tight junctions, adherens junctions, and desmosomes (Abreu et al., 2000). Desmosome-specific members of the cadherin superfamily of cell adhesion molecules including desmoglein-3, plakophilin-1 and desmoplakin are cleaved by caspases after onset of apoptosis (Weiske et al., 2001). Cleavage results in the disruption of the desmosome structure and thus contributes to cell rounding and disintegration of the intermediate filament system (Weiske et al., 2001).
Evidence (PubMed): 17559062, 16286477, 11500511